N/A, sedation leads to Decreased, locomotion
Key event relationship 650, AOP-Wiki
Upstream event: N/A, sedation
Downstream event: Decreased, locomotion

Part of:
- Histamine (H2) receptor antagonism leading to reduced survival (AOP 99)